Benzo(a)pyrene (part 10 of 18)
Mus musculus, Comparative Toxicogenomics Database, MeSH D001564

- Benzo(a)pyrene promotes the reaction [AHR protein binds to TRMT112 promoter] (PMID 19654925)
- Benzo(a)pyrene promotes the reaction [AHR protein binds to TRMU promoter] (PMID 19654925)
- Benzo(a)pyrene promotes the reaction [AHR protein binds to TRP53I11 promoter] (PMID 19654925)
- Benzo(a)pyrene promotes the reaction [AHR protein binds to TRPC2 promoter] (PMID 19654925)
- Benzo(a)pyrene promotes the reaction [AHR protein binds to TRPV1 promoter] (PMID 19654925)
- Benzo(a)pyrene promotes the reaction [AHR protein binds to TSPAN3 promoter] (PMID 19654925)
- Benzo(a)pyrene promotes the reaction [AHR protein binds to TTC28 promoter] (PMID 19654925)
- Benzo(a)pyrene promotes the reaction [AHR protein binds to TTC4 promoter] (PMID 19654925)
- Benzo(a)pyrene promotes the reaction [AHR protein binds to TTC9B promoter] (PMID 19654925)
- Benzo(a)pyrene promotes the reaction [AHR protein binds to TTLL12 promoter] (PMID 19654925)
- Benzo(a)pyrene promotes the reaction [AHR protein binds to TTYH2 promoter] (PMID 19654925)
- Benzo(a)pyrene promotes the reaction [AHR protein binds to TXNRD1 promoter] (PMID 19654925)
- Benzo(a)pyrene promotes the reaction [AHR protein binds to TYW1 promoter] (PMID 19654925)
- Benzo(a)pyrene promotes the reaction [AHR protein binds to UBA7 promoter] (PMID 19654925)
- Benzo(a)pyrene promotes the reaction [AHR protein binds to UBL5 promoter] (PMID 19654925)
- Benzo(a)pyrene promotes the reaction [AHR protein binds to UBR7 promoter] (PMID 19654925)
- Benzo(a)pyrene promotes the reaction [AHR protein binds to UCHL4 promoter] (PMID 19654925)
- Benzo(a)pyrene promotes the reaction [AHR protein binds to UFSP2 promoter] (PMID 19654925)
- Benzo(a)pyrene promotes the reaction [AHR protein binds to ULK1 promoter] (PMID 19654925)
- Benzo(a)pyrene promotes the reaction [AHR protein binds to ULK2 promoter] (PMID 19654925)
- Benzo(a)pyrene promotes the reaction [AHR protein binds to UNC5A promoter] (PMID 19654925)
- Benzo(a)pyrene promotes the reaction [AHR protein binds to UNC5C promoter] (PMID 19654925)
- Benzo(a)pyrene promotes the reaction [AHR protein binds to UPF1 promoter] (PMID 19654925)
- Benzo(a)pyrene promotes the reaction [AHR protein binds to UPK1A promoter] (PMID 19654925)
- Benzo(a)pyrene promotes the reaction [AHR protein binds to UQCR11 promoter] (PMID 19654925)
- Benzo(a)pyrene promotes the reaction [AHR protein binds to UROS promoter] (PMID 19654925)
- Benzo(a)pyrene promotes the reaction [AHR protein binds to UTS2R promoter] (PMID 19654925)
- Benzo(a)pyrene promotes the reaction [AHR protein binds to VAMP2 promoter] (PMID 19654925)
- Benzo(a)pyrene promotes the reaction [AHR protein binds to VASN promoter] (PMID 19654925)
- Benzo(a)pyrene promotes the reaction [AHR protein binds to VDR promoter] (PMID 19654925)
- Benzo(a)pyrene promotes the reaction [AHR protein binds to VHL promoter] (PMID 19654925)
- Benzo(a)pyrene promotes the reaction [AHR protein binds to VIL1 promoter] (PMID 19654925)
- Benzo(a)pyrene promotes the reaction [AHR protein binds to VKORC1 promoter] (PMID 19654925)
- Benzo(a)pyrene promotes the reaction [AHR protein binds to WDR4 promoter] (PMID 19654925)
- Benzo(a)pyrene promotes the reaction [AHR protein binds to WDR5 promoter] (PMID 19654925)
- Benzo(a)pyrene promotes the reaction [AHR protein binds to WHRN promoter] (PMID 19654925)
- Benzo(a)pyrene promotes the reaction [AHR protein binds to WNT10A promoter] (PMID 19654925)
- Benzo(a)pyrene promotes the reaction [AHR protein binds to WNT2 promoter] (PMID 19654925)
- Benzo(a)pyrene promotes the reaction [AHR protein binds to WNT4 promoter] (PMID 19654925)
- Benzo(a)pyrene promotes the reaction [AHR protein binds to WNT9B promoter] (PMID 19654925)
- Benzo(a)pyrene promotes the reaction [AHR protein binds to XPC promoter] (PMID 19654925)
- Benzo(a)pyrene promotes the reaction [AHR protein binds to YPEL3 promoter] (PMID 19654925)
- Benzo(a)pyrene promotes the reaction [AHR protein binds to ZAP70 promoter] (PMID 19654925)
- Benzo(a)pyrene promotes the reaction [AHR protein binds to ZBTB24 promoter] (PMID 19654925)
- Benzo(a)pyrene promotes the reaction [AHR protein binds to ZC3H12A promoter] (PMID 19654925)
- Benzo(a)pyrene promotes the reaction [AHR protein binds to ZDHHC5 promoter] (PMID 19654925)
- Benzo(a)pyrene promotes the reaction [AHR protein binds to ZFP273 promoter] (PMID 19654925)
- Benzo(a)pyrene promotes the reaction [AHR protein binds to ZFP398 promoter] (PMID 19654925)
- Benzo(a)pyrene promotes the reaction [AHR protein binds to ZFP593 promoter] (PMID 19654925)
- Benzo(a)pyrene promotes the reaction [AHR protein binds to ZFP629 promoter] (PMID 19654925)
- Benzo(a)pyrene promotes the reaction [AHR protein binds to ZFP663 promoter] (PMID 19654925)
- Benzo(a)pyrene promotes the reaction [AHR protein binds to ZFP672 promoter] (PMID 19654925)
- Benzo(a)pyrene promotes the reaction [AHR protein binds to ZFP830 promoter] (PMID 19654925)
- Benzo(a)pyrene promotes the reaction [AHR protein binds to ZZZ3 promoter] (PMID 19654925)
- [Benzo(a)pyrene results in increased activity of AHR protein] which results in decreased expression of ATAD2 mRNA (PMID 32553695)
- [Benzo(a)pyrene results in increased activity of AHR protein] which results in decreased expression of CXCL10 mRNA (PMID 32553695)
- [Benzo(a)pyrene results in increased activity of AHR protein] which results in increased expression of AHRR mRNA (PMID 32553695)
- [Benzo(a)pyrene results in increased activity of AHR protein] which results in increased expression of ALDH3A1 mRNA (PMID 32553695)
- [Benzo(a)pyrene results in increased activity of AHR protein] which results in increased expression of ARL6IP5 mRNA (PMID 32553695)
- [Benzo(a)pyrene results in increased activity of AHR protein] which results in increased expression of CCL3 mRNA (PMID 32553695)
- [Benzo(a)pyrene results in increased activity of AHR protein] which results in increased expression of CCNO mRNA (PMID 32553695)
- [Benzo(a)pyrene results in increased activity of AHR protein] which results in increased expression of CXCL12 mRNA (PMID 32553695)
- [Benzo(a)pyrene results in increased activity of AHR protein] which results in increased expression of CXCL5 mRNA (PMID 32553695)
- [Benzo(a)pyrene results in increased activity of AHR protein] which results in increased expression of CYP1A1 mRNA (PMID 32553695)
- [Benzo(a)pyrene results in increased activity of AHR protein] which results in increased expression of DDIT4 mRNA (PMID 32553695)
- [Benzo(a)pyrene results in increased activity of AHR protein] which results in increased expression of FOSL1 mRNA (PMID 32553695)
- [Benzo(a)pyrene results in increased activity of AHR protein] which results in increased expression of GCHFR mRNA (PMID 32553695)
- [Benzo(a)pyrene results in increased activity of AHR protein] which results in increased expression of GDF15 mRNA (PMID 32553695)
- [Benzo(a)pyrene results in increased activity of AHR protein] which results in increased expression of GPRC5A mRNA (PMID 32553695)
- [Benzo(a)pyrene results in increased activity of AHR protein] which results in increased expression of IER3 mRNA (PMID 32553695)
- [Benzo(a)pyrene results in increased activity of AHR protein] which results in increased expression of IL1B mRNA (PMID 32553695)
- [Benzo(a)pyrene results in increased activity of AHR protein] which results in increased expression of INHBB mRNA (PMID 32553695)
- [Benzo(a)pyrene results in increased activity of AHR protein] which results in increased expression of NFE2L2 mRNA (PMID 32553695)
- [Benzo(a)pyrene results in increased activity of AHR protein] which results in increased expression of NQO1 mRNA (PMID 32553695)
- [Benzo(a)pyrene results in increased activity of AHR protein] which results in increased expression of PALS2 mRNA (PMID 32553695)
- [Benzo(a)pyrene results in increased activity of AHR protein] which results in increased expression of PHLDA1 mRNA (PMID 32553695)
- [Benzo(a)pyrene results in increased activity of AHR protein] which results in increased expression of PTGS2 mRNA (PMID 32553695)
- [Benzo(a)pyrene results in increased activity of AHR protein] which results in increased expression of PTX3 mRNA (PMID 32553695)
- [Benzo(a)pyrene results in increased activity of AHR protein] which results in increased expression of SLC46A3 mRNA (PMID 32553695)
- [Benzo(a)pyrene results in increased activity of AHR protein] which results in increased expression of TIPARP mRNA (PMID 32553695)
- [Benzo(a)pyrene results in increased activity of AHR protein] which results in increased expression of TMEFF2 mRNA (PMID 32553695)
- [Benzo(a)pyrene results in increased activity of AHR protein] which results in increased expression of TNF mRNA (PMID 32553695)
- Benzo(a)pyrene results in increased phosphorylation of and results in increased activity of AHR protein (PMID 18321868)
- Butyrates inhibits the reaction [Chromium inhibits the reaction [Benzo(a)pyrene promotes the reaction [AHR protein binds to CYP1A1 promoter]]] (PMID 17682057)
- [Curcumin co-treated with Resveratrol] inhibits the reaction [Benzo(a)pyrene results in increased activity of AHR protein] (PMID 25632966)
- Curcumin inhibits the reaction [Benzo(a)pyrene affects the localization of AHR protein] (PMID 18321868)
- Curcumin inhibits the reaction [Benzo(a)pyrene results in increased phosphorylation of and results in increased activity of AHR protein] (PMID 18321868)
- ellipticine inhibits the reaction [AHR protein promotes the reaction [Benzo(a)pyrene results in increased expression of CYP1B1 mRNA]] (PMID 11577022)
- galangin inhibits the reaction [Benzo(a)pyrene affects the localization of AHR protein] (PMID 10953044)
- galangin inhibits the reaction [Benzo(a)pyrene results in increased expression of AHR mRNA] (PMID 33663268)
- galangin inhibits the reaction [Benzo(a)pyrene results in increased expression of AHR protein] (PMID 33663268)
- Plant Extracts inhibits the reaction [Benzo(a)pyrene results in increased expression of AHR mRNA] (PMID 20869020)
- Plant Extracts inhibits the reaction [Benzo(a)pyrene results in increased expression of AHR protein] (PMID 20869020)
- Resveratrol inhibits the reaction [[Benzo(a)pyrene binds to and results in increased activity of AHR protein] which results in increased expression of CYP1A1 protein] (PMID 12884409)
- sulforaphane inhibits the reaction [Benzo(a)pyrene results in increased activity of AHR protein] (PMID 21177068)
- [Benzo(a)pyrene co-treated with benz(a)anthracene co-treated with benzo(b)fluoranthene co-treated with chrysene] results in increased expression of AHRR mRNA (PMID 27858113)
- [Benzo(a)pyrene co-treated with benz(a)anthracene co-treated with benzo(b)fluoranthene co-treated with chrysene] results in decreased expression of AIF1 mRNA (PMID 27858113)
- [Potassium Dichromate co-treated with potassium chromate(VI)] inhibits the reaction [Benzo(a)pyrene results in increased expression of AJUBA mRNA] (PMID 14625279)
- [Benzo(a)pyrene co-treated with benz(a)anthracene co-treated with benzo(b)fluoranthene co-treated with chrysene] results in decreased expression of AKAP7 mRNA (PMID 27858113)
- [Tetradecanoylphorbol Acetate co-treated with Benzo(a)pyrene co-treated with Particulate Matter] results in increased expression of AKR1C21 mRNA (PMID 18353537)
- CXCL12 protein inhibits the reaction [Benzo(a)pyrene results in increased phosphorylation of AKT1 protein] (PMID 39454710)
- [[sodium arsenite results in increased abundance of Arsenic] which co-treated with Benzo(a)pyrene] results in increased phosphorylation of AKT1 protein (PMID 32062438)
- thymoquinone inhibits the reaction [Benzo(a)pyrene results in increased phosphorylation of AKT1 protein] (PMID 36193556)
- thymoquinone inhibits the reaction [Benzo(a)pyrene results in increased phosphorylation of AKT2 protein] (PMID 36193556)
- [arsenite co-treated with Benzo(a)pyrene] results in increased expression of ALDH3A1 mRNA (PMID 15894712)
- [Azacitidine co-treated with Butyrates] inhibits the reaction [Chromium inhibits the reaction [Benzo(a)pyrene results in increased expression of ALDH3A1 mRNA]] (PMID 17682057)
- Azacitidine inhibits the reaction [Chromium inhibits the reaction [Benzo(a)pyrene results in increased expression of ALDH3A1 mRNA]] (PMID 17682057)
- [Benzo(a)pyrene co-treated with sodium bichromate] results in decreased expression of ALDH3A1 mRNA (PMID 22613061)
- Benzo(a)pyrene promotes the reaction [sodium bichromate results in decreased expression of ALDH3A1 mRNA] (PMID 22613061)
- Butyrates inhibits the reaction [Chromium inhibits the reaction [Benzo(a)pyrene results in increased expression of ALDH3A1 mRNA]] (PMID 17682057)
- Chromium inhibits the reaction [Benzo(a)pyrene results in increased expression of ALDH3A1 mRNA] (PMID 17682057)
- [Potassium Dichromate co-treated with potassium chromate(VI)] inhibits the reaction [Benzo(a)pyrene results in increased expression of ALDH3A1 mRNA] (PMID 14625279)
- [Potassium Dichromate co-treated with potassium chromate(VI)] inhibits the reaction [Benzo(a)pyrene results in increased expression of ALG2 mRNA] (PMID 14625279)
- [Benzo(a)pyrene co-treated with benz(a)anthracene co-treated with benzo(b)fluoranthene co-treated with chrysene] results in decreased expression of ANGPTL4 mRNA (PMID 27858113)
- [Benzo(a)pyrene co-treated with benz(a)anthracene co-treated with benzo(b)fluoranthene co-treated with chrysene] results in decreased expression of ANK3 mRNA (PMID 27858113)
- [Benzo(a)pyrene co-treated with benz(a)anthracene co-treated with benzo(b)fluoranthene co-treated with chrysene] results in decreased expression of ANKRD12 mRNA (PMID 27858113)
- [Benzo(a)pyrene co-treated with benz(a)anthracene co-treated with benzo(b)fluoranthene co-treated with chrysene] results in decreased expression of ANPEP mRNA (PMID 27858113)
- [Benzo(a)pyrene co-treated with sodium bichromate] results in increased expression of APAF1 mRNA (PMID 22613061)
- [Benzo(a)pyrene co-treated with benz(a)anthracene co-treated with benzo(b)fluoranthene co-treated with chrysene] results in increased expression of APOL11B mRNA (PMID 27858113)
- [Benzo(a)pyrene co-treated with benz(a)anthracene co-treated with benzo(b)fluoranthene co-treated with chrysene] results in decreased expression of APOL9A mRNA (PMID 27858113)
- [Benzo(a)pyrene co-treated with benz(a)anthracene co-treated with benzo(b)fluoranthene co-treated with chrysene] results in decreased expression of APOL9B mRNA (PMID 27858113)
- Aspirin inhibits the reaction [[Benzo(a)pyrene affects the expression of APP protein] which results in increased abundance of amyloid beta-protein (1-42)] (PMID 37364758)
- [Benzo(a)pyrene affects the expression of APP protein] which results in increased abundance of amyloid beta-protein (1-42) (PMID 37364758)
- [Benzo(a)pyrene co-treated with benz(a)anthracene co-treated with benzo(b)fluoranthene co-treated with chrysene] results in decreased expression of AREG mRNA (PMID 27858113)
- [Benzo(a)pyrene co-treated with benz(a)anthracene co-treated with benzo(b)fluoranthene co-treated with chrysene] results in decreased expression of ARGLU1 mRNA (PMID 27858113)
- [Benzo(a)pyrene co-treated with benz(a)anthracene co-treated with benzo(b)fluoranthene co-treated with chrysene] results in decreased expression of ARHGEF38 mRNA (PMID 27858113)
- [Benzo(a)pyrene co-treated with benz(a)anthracene co-treated with benzo(b)fluoranthene co-treated with chrysene] results in increased expression of ARHGEF40 mRNA (PMID 27858113)
- [arsenite co-treated with Benzo(a)pyrene] results in increased expression of ARL6IP5 mRNA (PMID 15894712)
- [Benzo(a)pyrene co-treated with benz(a)anthracene co-treated with benzo(b)fluoranthene co-treated with chrysene] results in decreased expression of ARMC6 mRNA (PMID 27858113)
- ARNT protein results in increased susceptibility to Benzo(a)pyrene (PMID 19755658)
- galangin inhibits the reaction [Benzo(a)pyrene results in increased expression of ARNT mRNA] (PMID 33663268)
- galangin inhibits the reaction [Benzo(a)pyrene results in increased expression of ARNT protein] (PMID 33663268)
- [lipopolysaccharide, E coli O55-B5 co-treated with Benzo(a)pyrene] affects the expression of ARNT mRNA (PMID 28987381)
- [Benzo(a)pyrene co-treated with Dextran Sulfate] results in increased expression of ARRB2 mRNA (PMID 26271895)
- [Benzo(a)pyrene co-treated with benz(a)anthracene co-treated with benzo(b)fluoranthene co-treated with chrysene] results in decreased expression of ARRDC4 mRNA (PMID 27858113)
- [Benzo(a)pyrene co-treated with benz(a)anthracene co-treated with benzo(b)fluoranthene co-treated with chrysene] results in increased expression of ARXES2 mRNA (PMID 27858113)
- [Benzo(a)pyrene co-treated with benz(a)anthracene co-treated with benzo(b)fluoranthene co-treated with chrysene] results in decreased expression of ASGR2 mRNA (PMID 27858113)
- [Benzo(a)pyrene co-treated with benz(a)anthracene co-treated with benzo(b)fluoranthene co-treated with chrysene] results in decreased expression of ASPH mRNA (PMID 27858113)
- [arsenite co-treated with Benzo(a)pyrene] results in decreased expression of ASPN mRNA (PMID 15894712)
- ATM protein affects the susceptibility to [Caffeine co-treated with Benzo(a)pyrene] (PMID 20888899)
- ATM protein affects the susceptibility to [Wortmannin co-treated with Benzo(a)pyrene] (PMID 20888899)
- [Benzo(a)pyrene co-treated with benz(a)anthracene co-treated with benzo(b)fluoranthene co-treated with chrysene] results in decreased expression of ATP13A3 mRNA (PMID 27858113)
- [Benzo(a)pyrene co-treated with benz(a)anthracene co-treated with benzo(b)fluoranthene co-treated with chrysene] results in decreased expression of ATP2A2 mRNA (PMID 27858113)
- [Benzo(a)pyrene co-treated with benz(a)anthracene co-treated with benzo(b)fluoranthene co-treated with chrysene] results in decreased expression of B4GALT1 mRNA (PMID 27858113)
- [Benzo(a)pyrene co-treated with benz(a)anthracene co-treated with benzo(b)fluoranthene co-treated with chrysene] results in decreased expression of BATF mRNA (PMID 27858113)
- [Benzo(a)pyrene co-treated with benz(a)anthracene co-treated with benzo(b)fluoranthene co-treated with chrysene] results in increased expression of BAX mRNA (PMID 27858113)
- [Curcumin co-treated with Quercetin] inhibits the reaction [Benzo(a)pyrene results in decreased expression of BAX protein] (PMID 28681665)
- Curcumin inhibits the reaction [Benzo(a)pyrene results in decreased expression of BAX protein] (PMID 28681665)
- Diosmin inhibits the reaction [Benzo(a)pyrene results in increased expression of BAX protein] (PMID 32061149)
- Phytol inhibits the reaction [Benzo(a)pyrene results in increased expression of BAX protein] (PMID 30520250)
- Plant Extracts inhibits the reaction [Benzo(a)pyrene results in increased expression of BAX protein] (PMID 28032951)
- Quercetin inhibits the reaction [Benzo(a)pyrene results in decreased expression of BAX protein] (PMID 28681665)
- thymoquinone inhibits the reaction [Benzo(a)pyrene results in increased expression of BAX protein] (PMID 36193556)
- [corannulene co-treated with Benzo(a)pyrene] results in increased expression of BCL2 mRNA (PMID 32417428)
- Curcumin inhibits the reaction [Benzo(a)pyrene results in increased expression of BCL2 protein] (PMID 28681665)
- Diosmin inhibits the reaction [Benzo(a)pyrene results in decreased expression of BCL2 protein] (PMID 32061149)
- epicatechin gallate inhibits the reaction [Benzo(a)pyrene results in increased expression of BCL2 mRNA] (PMID 18656336)
- epigallocatechin gallate inhibits the reaction [Benzo(a)pyrene results in increased expression of BCL2 mRNA] (PMID 18656336)
- Phytol inhibits the reaction [Benzo(a)pyrene results in decreased expression of BCL2 protein] (PMID 30520250)
- Plant Extracts inhibits the reaction [Benzo(a)pyrene results in decreased expression of BCL2 protein] (PMID 28032951)
- [Quercetin co-treated with Curcumin] inhibits the reaction [Benzo(a)pyrene results in increased expression of BCL2 protein] (PMID 28681665)
- Quercetin inhibits the reaction [Benzo(a)pyrene results in increased expression of BCL2 protein] (PMID 28681665)
- theaflavin inhibits the reaction [Benzo(a)pyrene results in increased expression of BCL2 mRNA] (PMID 18656336)
- thymoquinone inhibits the reaction [Benzo(a)pyrene results in decreased expression of BCL2 protein] (PMID 36193556)
- [Benzo(a)pyrene co-treated with benz(a)anthracene co-treated with benzo(b)fluoranthene co-treated with chrysene] results in decreased expression of BCL3 mRNA (PMID 27858113)
- [Benzo(a)pyrene co-treated with benz(a)anthracene co-treated with benzo(b)fluoranthene co-treated with chrysene] results in increased expression of BCL6B mRNA (PMID 27858113)
- [Benzo(a)pyrene co-treated with benz(a)anthracene co-treated with benzo(b)fluoranthene co-treated with chrysene] results in decreased expression of BCL7B mRNA (PMID 27858113)
- Aspirin inhibits the reaction [Benzo(a)pyrene results in decreased expression of BDNF mRNA] (PMID 34979192)
- Aspirin inhibits the reaction [Benzo(a)pyrene results in decreased expression of BDNF mRNA alternative form] (PMID 34979192)
- Aspirin inhibits the reaction [Benzo(a)pyrene results in decreased expression of BDNF protein] (PMID 34979192, 37364758)
- Aspirin inhibits the reaction [Benzo(a)pyrene results in increased methylation of BDNF promoter alternative form] (PMID 34979192)
- CXCL10 protein inhibits the reaction [Benzo(a)pyrene results in increased expression of BECN1 mRNA] (PMID 39454710)
- [Benzo(a)pyrene co-treated with benz(a)anthracene co-treated with benzo(b)fluoranthene co-treated with chrysene] results in increased expression of BHLHE40 mRNA (PMID 27858113)
- [Benzo(a)pyrene co-treated with benz(a)anthracene co-treated with benzo(b)fluoranthene co-treated with chrysene] results in increased expression of BIRC5 mRNA (PMID 27858113)
- [Benzo(a)pyrene co-treated with benz(a)anthracene co-treated with benzo(b)fluoranthene co-treated with chrysene] results in increased expression of BLOC1S2 mRNA (PMID 27858113)
- [Benzo(a)pyrene co-treated with benz(a)anthracene co-treated with benzo(b)fluoranthene co-treated with chrysene] results in decreased expression of BMAL1 mRNA (PMID 27858113)
- 3-methyladenine inhibits the reaction [Benzo(a)pyrene results in decreased expression of BMP2 mRNA] (PMID 39454710)
- 3-methyladenine inhibits the reaction [Benzo(a)pyrene results in decreased expression of BMP2 protein] (PMID 39454710)
- Chloroquine inhibits the reaction [Benzo(a)pyrene results in decreased expression of BMP2 mRNA] (PMID 39454710)
- Chloroquine inhibits the reaction [Benzo(a)pyrene results in decreased expression of BMP2 protein] (PMID 39454710)
- CXCL12 protein inhibits the reaction [Benzo(a)pyrene results in decreased expression of BMP2 mRNA] (PMID 39454710)
- CXCL12 protein inhibits the reaction [Benzo(a)pyrene results in decreased expression of BMP2 protein] (PMID 39454710)
- [Benzo(a)pyrene co-treated with benz(a)anthracene co-treated with benzo(b)fluoranthene co-treated with chrysene] results in decreased expression of BMPR2 mRNA (PMID 27858113)
- BRCA1 protein affects the susceptibility to Benzo(a)pyrene (PMID 21507987)
- [Benzo(a)pyrene co-treated with benz(a)anthracene co-treated with benzo(b)fluoranthene co-treated with chrysene] results in increased expression of BSCL2 mRNA (PMID 27858113)
- [Benzo(a)pyrene co-treated with benz(a)anthracene co-treated with benzo(b)fluoranthene co-treated with chrysene] results in increased expression of BTLA mRNA (PMID 27858113)
- [Potassium Dichromate co-treated with potassium chromate(VI)] inhibits the reaction [Benzo(a)pyrene results in increased expression of C1QTNF2 mRNA] (PMID 14625279)
- [Benzo(a)pyrene co-treated with benz(a)anthracene co-treated with benzo(b)fluoranthene co-treated with chrysene] results in decreased expression of C2CD3 mRNA (PMID 27858113)
- [Benzo(a)pyrene co-treated with benz(a)anthracene co-treated with benzo(b)fluoranthene co-treated with chrysene] results in decreased expression of C5AR2 mRNA (PMID 27858113)
- [Benzo(a)pyrene co-treated with benz(a)anthracene co-treated with benzo(b)fluoranthene co-treated with chrysene] results in decreased expression of C7 mRNA (PMID 27858113)
- [Benzo(a)pyrene co-treated with benz(a)anthracene co-treated with benzo(b)fluoranthene co-treated with chrysene] results in decreased expression of CABP5 mRNA (PMID 27858113)
- [Potassium Dichromate co-treated with potassium chromate(VI)] inhibits the reaction [Benzo(a)pyrene results in increased expression of CAML mRNA] (PMID 14625279)
- [Benzo(a)pyrene co-treated with benz(a)anthracene co-treated with benzo(b)fluoranthene co-treated with chrysene] results in decreased expression of CAR14 mRNA (PMID 27858113)
- Benzo(a)pyrene results in decreased cleavage of and results in decreased activity of CASP3 protein (PMID 20206614)
- Chlordan promotes the reaction [Benzo(a)pyrene results in increased activity of CASP3 protein] (PMID 19874837)
- Curcumin inhibits the reaction [Benzo(a)pyrene results in decreased activity of CASP3 protein] (PMID 28681665)
- Diosmin inhibits the reaction [Benzo(a)pyrene results in increased cleavage of CASP3 protein] (PMID 32061149)
- GJA1 mutant form promotes the reaction [Benzo(a)pyrene results in increased activity of CASP3 protein] (PMID 19874837)
- Phytol inhibits the reaction [Benzo(a)pyrene results in increased expression of CASP3 protein] (PMID 30520250)
- Plant Extracts inhibits the reaction [Benzo(a)pyrene results in increased expression of CASP3 protein] (PMID 28032951)
- [Quercetin co-treated with Curcumin] inhibits the reaction [Benzo(a)pyrene results in decreased activity of CASP3 protein] (PMID 28681665)
- Quercetin inhibits the reaction [Benzo(a)pyrene results in decreased activity of CASP3 protein] (PMID 28681665)
- thymoquinone inhibits the reaction [Benzo(a)pyrene results in decreased expression of CASP3 protein] (PMID 36193556)
- Chlordan promotes the reaction [Benzo(a)pyrene results in increased activity of CASP7 protein] (PMID 19874837)
- GJA1 mutant form promotes the reaction [Benzo(a)pyrene results in increased activity of CASP7 protein] (PMID 19874837)
- Curcumin inhibits the reaction [Benzo(a)pyrene results in decreased activity of CASP9 protein] (PMID 28681665)
- [Phytol co-treated with Benzo(a)pyrene] results in decreased expression of CASP9 protein (PMID 30520250)
- [Quercetin co-treated with Curcumin] inhibits the reaction [Benzo(a)pyrene results in decreased activity of CASP9 protein] (PMID 28681665)
- Quercetin inhibits the reaction [Benzo(a)pyrene results in decreased activity of CASP9 protein] (PMID 28681665)
- [Aminophylline co-treated with Photosensitizing Agents] promotes the reaction [Benzo(a)pyrene results in increased expression of CAT protein] (PMID 30776357)
- Capsaicin inhibits the reaction [Benzo(a)pyrene results in decreased activity of CAT protein] (PMID 18338764)
- Capsaicin inhibits the reaction [Benzo(a)pyrene results in decreased expression of CAT] (PMID 18023135)
- carvacrol inhibits the reaction [Benzo(a)pyrene results in decreased activity of CAT protein] (PMID 29019276)
- CAT protein inhibits the reaction [Benzo(a)pyrene results in increased abundance of Reactive Oxygen Species] (PMID 19666105)
- CAT protein promotes the reaction [Benzo(a)pyrene promotes the reaction [NFE2L2 protein binds to NQO1 promoter]] (PMID 21569840)
- CAT protein promotes the reaction [Benzo(a)pyrene results in increased expression of and affects the localization of NFE2L2 protein] (PMID 21569840)
- CAT protein promotes the reaction [Benzo(a)pyrene results in increased expression of NFE2L2 mRNA] (PMID 21569840)
- CAT protein promotes the reaction [Benzo(a)pyrene results in increased expression of NQO1 mRNA] (PMID 21569840)
- CAT protein promotes the reaction [Benzo(a)pyrene results in increased expression of NQO1 protein] (PMID 21569840)
- CAT protein results in decreased susceptibility to Benzo(a)pyrene (PMID 21569840)
- galangin inhibits the reaction [Benzo(a)pyrene results in decreased activity of CAT protein] (PMID 33663268)
- gingerol inhibits the reaction [Benzo(a)pyrene results in decreased activity of CAT protein] (PMID 31004597)
- hesperetin inhibits the reaction [Benzo(a)pyrene results in decreased activity of CAT protein] (PMID 26546711)
- Hydrogen Peroxide inhibits the reaction [CAT protein promotes the reaction [Benzo(a)pyrene results in increased expression of NQO1 protein]] (PMID 21569840)
- limonin inhibits the reaction [Benzo(a)pyrene results in decreased activity of CAT protein] (PMID 31702096)
- [lipopolysaccharide, E coli O55-B5 co-treated with Benzo(a)pyrene] affects the expression of CAT mRNA (PMID 28987381)
- mangiferin inhibits the reaction [Benzo(a)pyrene results in decreased activity of CAT protein] (PMID 18816296)
- NFE2L2 mutant form inhibits the reaction [CAT protein promotes the reaction [Benzo(a)pyrene results in increased expression of NQO1 mRNA]] (PMID 21569840)
